Complex: L-periaxin-Drp2 complex
Species: Mus musculus
Database: CORUM
Description: Disruption of the DRP2-dystroglycan complex is followed by hypermyelination and destabilization of the Schwann cell-axon unit in Prx(-/-) mice. Hence, the DRP2-dystroglycan complex likely has a distinct function in the terminal stages of PNS myelinogenesis, possibly in the regulation of myelin thickness. The dystroglycan precursor DAG1 includes alpha-dystroglycan and beta-dystroglycan polypeptides.
Functions: plasma membrane
Purification: coimmunoprecipitation
Reference: PMID 11430802

Subunits (5):
- Dag1 (dystroglycan 1): Dystroglycan
- Utrn (utrophin): G-utrophin 
- Prx (periaxin): Periaxin
- Drp2 (dystrophin related protein 2): Dystrophin-related protein 2
- Dmd (dystrophin, muscular dystrophy): Dystrophin
